Organism: Homo sapiens

Receptors in cell-cell communication lists:
1. SCN5A (Sodium channel protein type 5 subunit alpha): listed by MetaLinksDB; metabolite inhibition; score 800

Ligand: Ajmaline